A drug group

Class
  Cardiovascular agent
  DG01925  Renin-angiotensin system inhibitor
  DG01501  Angiotensin-converting enzyme inhibitor
  DG03231  Antihypertensive
  DG01501  Angiotensin-converting enzyme inhibitor

The drug group described above: Moexipril
KEGG drug group DG00344

Members
  D08225  Moexipril (INN)
  D00623  Moexipril hydrochloride (USP)  <US>

Comment
  ATC code: C09AA13
